Pathway figure: Chemokines in hepatocellular carcinoma
Paper: Role of chemokines in hepatocellular carcinoma. Dongdong Xue, et al. Oncol Rep. 2021 Mar;45(3):809-823. PMC7859922, F1
Possible Homo sapiens genes, matched automatically to the figure's text: NDUFA13, CXCL12, CXCR4

Caption: CXCL12/CXCR4 can induce angiogenesis, EMT and myeloid-derived suppressor cells to promote the progression of HCC. Additionally, CXCL12/CXCR4 expression enhances the activity of OV6+ liver cancer stem cells via the Wnt/β-catenin signaling pathway, thus enhancing invasion and migration of HCC. In addition, CXCL12/CXCR4 can directly promote HCC growth and metastasis. CXCL12, CXC motif chemokine ligand 12; CXCR4, CXC motif chemokine receptor 4; EMT, epithelial-mesenchymal transformation; HCC, hepatocellular carcinoma; OV6, oval cell marker.
